Curated chemical-gene interactions, Comparative Toxicogenomics Database
Organism: Homo sapiens

The compound results in increased expression of mRNA:
- CCL20, CXCL8, IL1B, TNF (PMID 22385246)
- CDKN1A, CYP1A1, IGFBP3, NQO1 (PMID 22495798)
- SHC1 (PMID 21778425)

The compound results in decreased phosphorylation of protein:
- MAPK1, MAPK3, SMAD1, SMAD5, SMAD9 (PMID 21745208)

The compound results in decreased expression of mRNA:
- IGF1R, KLK3, NKX3-1 (PMID 22495798)

The compound results in increased expression of protein:
- CDKN1A (PMID 22495798)
- SHC1 (PMID 21778425)

The compound analog results in decreased activity of protein:
- SIRT1, SIRT2 (PMID 16302818)

The compound results in decreased activity of protein:
- SIRT1, SIRT2 (PMID 16302818)

The compound results in decreased expression of protein:
- KLK3 (PMID 22495798)

The compound results in increased degradation of protein:
- NFKBIA (PMID 21745208)

The compound results in increased localization of protein:
- RELA (PMID 21745208)

Interactions in context:
- the compound inhibits the reaction [S-allylcysteine results in increased phosphorylation of ACACA protein] (PMID 23465592)
- AHR mutant form inhibits the reaction [the compound results in increased expression of CYP1A1 mRNA] (PMID 22495798)
- AHR mutant form inhibits the reaction [the compound results in increased expression of NQO1 mRNA] (PMID 22495798)
- the compound inhibits the reaction [rhodioloside inhibits the reaction [1-Methyl-4-phenylpyridinium results in increased expression of BAX protein]] (PMID 28851138)
- the compound promotes the reaction [cudraflavone B results in increased expression of BAX protein] (PMID 23881456)
- the compound inhibits the reaction [rhodioloside inhibits the reaction [1-Methyl-4-phenylpyridinium results in decreased expression of BCL2 protein]] (PMID 28851138)
- the compound promotes the reaction [cudraflavone B results in decreased expression of BCL2 protein] (PMID 23881456)
- the compound inhibits the reaction [Resveratrol results in increased activity of CASP3 protein] (PMID 20697895)
- the compound inhibits the reaction [rhodioloside inhibits the reaction [1-Methyl-4-phenylpyridinium results in increased activity of CASP3 protein]] (PMID 28851138)
- the compound promotes the reaction [cudraflavone B results in increased activity of CASP3 protein] (PMID 23881456)
- the compound inhibits the reaction [Resveratrol results in increased activity of CASP9 protein] (PMID 20697895)
- the compound inhibits the reaction [Resveratrol inhibits the reaction [IL1B protein results in increased expression of CCL2 mRNA]] (PMID 20531350)
- the compound promotes the reaction [cudraflavone B results in increased expression of CDKN1A protein] (PMID 23881456)
- the compound promotes the reaction [cudraflavone B results in increased expression of CDKN1B protein] (PMID 23881456)
- the compound inhibits the reaction [rhodioloside inhibits the reaction [1-Methyl-4-phenylpyridinium results in decreased expression of CYBB protein]] (PMID 28851138)
- the compound promotes the reaction [TNF protein results in increased expression of F3 mRNA] (PMID 20978007)
- the compound promotes the reaction [TNF protein results in increased expression of F3 protein] (PMID 20978007)
- [the compound results in decreased activity of SIRT1 protein] which results in decreased expression of FBXO32 mRNA (PMID 22146233)
- the compound inhibits the reaction [Resveratrol results in increased expression of KLF2 mRNA] (PMID 19815564)
- the compound inhibits the reaction [Estradiol results in increased expression of KLK3 mRNA] (PMID 22495798)
- the compound inhibits the reaction [cordycepin results in increased expression of NANOG mRNA] (PMID 36881089)
- the compound inhibits the reaction [Resveratrol results in increased expression of NR0B2 mRNA] (PMID 26044878)
- the compound inhibits the reaction [cordycepin results in increased expression of POU5F1 mRNA] (PMID 36881089)
- the compound inhibits the reaction [Melatonin inhibits the reaction [Cadmium Chloride results in increased acetylation of PPARGC1A protein]] (PMID 25159133)
- the compound inhibits the reaction [Melatonin inhibits the reaction [Cadmium results in increased acetylation of PPARGC1A protein]] (PMID 25159133)
- the compound inhibits the reaction [Resveratrol inhibits the reaction [TNF protein results in increased expression of PTGS2 protein]] (PMID 23257246)
- the compound promotes the reaction [cudraflavone B results in decreased phosphorylation of RB1 protein] (PMID 23881456)
- the compound inhibits the reaction [Resveratrol inhibits the reaction [TNF protein results in increased acetylation of RELA protein]] (PMID 23257246)
- the compound inhibits the reaction [SIRT1 protein binds to SHC1 promoter] (PMID 21778425)
- the compound inhibits the reaction [cordycepin results in increased expression of SIRT1 mRNA] (PMID 36881089)
- the compound inhibits the reaction [cudraflavone B results in increased expression of SIRT1 mRNA] (PMID 23881456)
- the compound inhibits the reaction [cudraflavone B results in increased expression of SIRT1 protein] (PMID 23881456)
- the compound inhibits the reaction [Melatonin inhibits the reaction [Cadmium Chloride results in decreased expression of and results in decreased activity of SIRT1 protein]] (PMID 25159133)
- the compound inhibits the reaction [Melatonin inhibits the reaction [Cadmium results in decreased expression of and results in decreased activity of SIRT1 protein]] (PMID 25159133)
- the compound inhibits the reaction [[Resveratrol co-treated with TNF protein] results in increased expression of SIRT1 protein] (PMID 23257246)
- [the compound results in decreased activity of SIRT1 protein] promotes the reaction [Hydrogen Peroxide results in increased acetylation of TP53 protein] (PMID 18681908)
- [the compound results in decreased activity of SIRT1 protein] which results in decreased susceptibility to Plant Extracts (PMID 22563892)
- [the compound results in decreased activity of SIRT1 protein] which results in decreased susceptibility to Resveratrol (PMID 20610621, 20697895)
- [the compound results in decreased activity of SIRT1 protein] which results in increased susceptibility to Hydrogen Peroxide (PMID 18681908)
- the compound inhibits the reaction [cordycepin results in increased expression of SOX2 mRNA] (PMID 36881089)
- the compound inhibits the reaction [S-allylcysteine results in decreased expression of SREBF1 protein] (PMID 23465592)
- the compound promotes the reaction [arsenic disulfide results in increased expression of and results in increased phosphorylation of TP53 protein] (PMID 18298901)
- the compound promotes the reaction [cudraflavone B results in increased expression of TP53 protein] (PMID 23881456)

Effects on cell and tissue processes:
- the compound inhibits the reaction [rhodioloside inhibits the reaction [1-Methyl-4-phenylpyridinium results in increased apoptotic process]], in Neurons, Cell Line, Tumor (PMID 28851138)
- the compound promotes the reaction [cudraflavone B results in increased apoptotic process], in Mouth, Cell Line, Tumor (PMID 23881456)
- the compound promotes the reaction [cudraflavone B results in increased apoptotic process], in Mouth, Tumor Cells, Cultured (PMID 23881456)
- the compound results in increased cell death, in HEK293 Cells (PMID 24998427)
- the compound results in increased cell death, in HeLa Cells (PMID 24998427)
- the compound inhibits the reaction [rhodioloside inhibits the reaction [1-Methyl-4-phenylpyridinium results in decreased cell growth]], in Neurons, Cell Line, Tumor (PMID 28851138)
- the compound promotes the reaction [cudraflavone B results in decreased cell population proliferation], in Mouth, Tumor Cells, Cultured (PMID 23881456)
- the compound promotes the reaction [cudraflavone B results in decreased cell population proliferation], in Mouth, Cell Line, Tumor (PMID 23881456)
- the compound results in decreased cell population proliferation, in Prostate, Cell Line, Tumor (PMID 22495798)
- the compound inhibits the reaction [rhodioloside inhibits the reaction [1-Methyl-4-phenylpyridinium results in decreased glutathione biosynthetic process]], in Neurons, Cell Line, Tumor (PMID 28851138)
- the compound results in increased histone H3 acetylation, in HEK293 Cells (PMID 21778425)
- [the compound results in increased histone H3 acetylation] inhibits the reaction [SIRT1 protein binds to SHC1 promoter], in HEK293 Cells (PMID 21778425)
- the compound inhibits the reaction [Melatonin inhibits the reaction [Cadmium affects mitochondrion organization]], in Hep G2 Cells, Mitochondria (PMID 25159133)
- the compound inhibits the reaction [Melatonin inhibits the reaction [Cadmium Chloride affects mitochondrion organization]], in Hep G2 Cells, Mitochondria (PMID 25159133)
- the compound affects negative regulation of cell motility, in Keratinocytes, Cell Line (PMID 23463510)
- the compound results in increased negative regulation of mitotic cell cycle, in Prostate, Cell Line, Tumor (PMID 22495798)
- the compound inhibits the reaction [Melatonin inhibits the reaction [Cadmium Chloride results in increased positive regulation of cell death]], in Hep G2 Cells (PMID 25159133)
- the compound inhibits the reaction [Melatonin inhibits the reaction [Cadmium results in increased positive regulation of cell death]], in Hep G2 Cells (PMID 25159133)
- the compound inhibits the reaction [rhodioloside inhibits the reaction [1-Methyl-4-phenylpyridinium results in increased reactive oxygen species biosynthetic process]], in Neurons, Cell Line, Tumor (PMID 28851138)
- the compound inhibits the reaction [Resveratrol affects regulation of nitric oxide metabolic process], in Keratinocytes, Cell Line (PMID 23463510)
- the compound inhibits the reaction [rhodioloside inhibits the reaction [1-Methyl-4-phenylpyridinium results in decreased superoxide dismutase activity]], in Neurons, Cell Line, Tumor (PMID 28851138)

Compound: sirtinol (MeSH C439060)
